Data on one enzyme class from the literature (BRENDA) (part 4 of 4)
Reaction: L-glutamine + D-fructose 6-phosphate = L-glutamate + D-glucosamine 6-phosphate

Chen, P.; Visokay, S.; Abrams, J.M. Drosophila GFAT1 and GFAT2 enzymes encode obligate developmental functions (2020), Fly, 14, 3-9 .
Organisms: Drosophila melanogaster
Natural substrates and products: L-glutamine + D-fructose 6-phosphate -> L-glutamate + D-glucosamine 6-phosphate
Function: malfunction (deletion of the isozyme is lethal); metabolism (glutamine: fructose-6-phosphate amidotransferase (GFAT) enzymes catalyse the first committed step of the hexosamine biosynthesis pathway (HBP) using glutamine and fructose-6-phosphate to form glucosamine-6-phosphate (GlcN6P)); the residues involved in substrate binding are conserved in both Drosophila melanogaster GFAT1 and GFAT2 isozymes
Source tissue: embryo; larva; pupa
Variants: Crispr-mediated elimination of Drosophila gfat genes and generation of single gene null mutations in the fly counterparts of gfat1 and gfat2 (gfat1-/- and gfat2-/-). Deletions for either enzyme are fully lethal and homozygotes lacking either GFAT1 or GFAT2 die at or prior to the first instar larval stage. When genetically eliminated, neither isoform is able to compensate for the other. Dietary supplementation with D-glucosamine-6-phosphate rescues GFAT2 deficiency and restores viability to gfat2-/- mutants. In contrast, glucosamine-6-phosphate does not rescue gfat1-/- animals
pH optimum: 7.5 (assay at)
Temperature optimum: 25 °C (assay at)
Cloning: gene gfat1, sequence comparison with isozyme GFAT2; gene gfat2, sequence comparisons wit isozyme GFAT1

Wei, W.; Monard, G.; Gauld, J. Computational insights into substrate binding and catalytic mechanism of the glutaminase domain of glucosamine-6-phosphate synthase (GlmS) (2017), RSC Adv., 7, 29626-29638 .
Organisms: Escherichia coli
Reaction and mechanism: L-glutamine + D-fructose 6-phosphate = L-glutamate + D-glucosamine 6-phosphate (analysis of two catalytic mechanism variants (with neutral Cys1NH2 as the activating base or with His71 as the activating base) by molecular dynamics (MD) and quantum mechanics/molecular mechanics (QM/MM) computational methods, detailed overview. Results shows that the most likely catalytic mechanism is determined to involve a neutral Cys1NH2 group acting as the base that activates the Cys1 thiol)
Natural substrates and products: L-glutamine + D-fructose 6-phosphate -> L-glutamate + D-glucosamine 6-phosphate
Substrates and products: the glutaminase domain catalyzes the conversion of glutamine to glutamic acid with the release of ammonia
KM: thermodynamics
Function: the glutaminase domain catalyzes the conversion of glutamine to glutamic acid with the release of ammonia. A catalytically important cysteinyl (Cys1) has been suggested to act as the mechanistic nucleophile after being activated by the N-terminal amine of the glutaminase domain (i.e. its own alpha-amine). Using molecular dynamics (MD) and quantum mechanics/molecular mechanics (QM/MM) computational methods, the active site of the glutaminase domain, the protonation state of its N-terminal amine, substrate binding, and catalytic mechanism are analysed, potential for an active site histidyl (His71) to alternatively act as the required base. A tetrahedral oxyanion intermediate is formed during the mechanism, stabilized by a water and two enzyme residues: Asn98 and Gly99. The overall rate-limiting step of the mechanism is the nucleophilic attack of a water on the thioester cross-linked intermediate with a barrier of 74.4 kJ/mol. An alternate mechanism in which His71 acts as the nucleophile-activating base, and which requires the Cys1 alpha-amine to be protonated, is calculated to be enzymatically feasible but to have a much higher overall rate-limiting barrier of 93.7 kJ/mol. Structure-function analysis and enzyme-substrate binding, overview; physiological function (glucosamine-6-phosphate synthase (GlmS) is a key enzyme in the biosynthesis of hexosamine)

Enzyme: EC 2.6.1.16: glutamine-fructose-6-phosphate transaminase (isomerizing).
Chen 2020, Protein: Gfat2 (Q32KF3), Gfat1 (Q9Y093)
Chen 2020, Names used: GFAT; GFAT1; GFAT2; glutamine: fructose-6-phosphate amidotransferase
Wei 2017, Protein: glmS (P17169)
Wei 2017, Names used: GlmS; glucosamine-6-phosphate synthase